# transcriptional regulator TrpI (trpI, PA0037)

Organism: Pseudomonas aeruginosa PAO1
Location: Cytoplasmic
General function: regulation of transcription, DNA-templated, positive regulation of cellular amino acid biosynthetic process
Specific function: sequence-specific DNA binding transcription factor activity